MNXR166058: cellulose synthase (UDP-forming)

Reaction: [(1->4)-beta-D-glucosyl](n) (MNXM1088770) + UDP-alpha-D-glucose (MNXM1364019) = [(1->4)-beta-D-glucosyl](n+1) (MNXM1088771) + UDP (MNXM1102128)
Not balanced or not checked.
Compounds:
- [(1->4)-beta-D-glucosyl](n) (MNXM1088770; rheaP:10033)
- UDP-alpha-D-glucose (MNXM1364019; chebi:58885), C15H22N2O17P2, charge -2, SMILES O=C1C=CN([C@@H]2O[C@H](COP(=O)([O-])OP(=O)([O-])O[C@H]3O[C@H](CO)[C@@H](O)[C@H](O)[C@H]3O)[C@@H](O)[C@H]2O)C(=O)N1
- [(1->4)-beta-D-glucosyl](n+1) (MNXM1088771; rheaP:10034)
- UDP (MNXM1102128; chebi:58223), C9H11N2O12P2, charge -3, SMILES O=C1C=CN([C@@H]2O[C@H](COP(=O)([O-])OP(=O)([O-])[O-])[C@@H](O)[C@H]2O)C(=O)N1
EC numbers: 2.4.1.12 (cellulose synthase (UDP-forming))

The same reaction in each source database:
- Rhea 19929: [(1->4)-beta-D-glucosyl](n) + UDP-alpha-D-glucose = [(1->4)-beta-D-glucosyl](n+1) + UDP + H(+)
